Possible Homo sapiens genes, matched automatically to the figure's text: ADIPOR1, ADIPOR2, MTOR, CXCL1
Possible Mus musculus genes, matched automatically to the figure's text: Adipor1, Adipor2, Mtor, Cxcl1

Caption: Once secreted from adipocytes, adiponectin travels through the circulation to different organs/tissues. Adiponectin binds to AdipoRs, and prevents cell cycle progression and inhibits cell proliferation by upregulation of p21/p27 siganling and down regulation of Akt/mTOR dependent pathway. On the other hand, adiponectin increases the secretion of CXCL1 from colon cancer cells. CXCL1 induces senescence in stromal fibroblasts in a p53- and p16-dependent manner and upregulates VEGF expression. Elevated VEGF increases angiogenesis in the colon tumor. (The figure is created with BioRender.com)
Paper: The Bifurcated role of Adiponectin in Colorectal Cancer. Debrup Chakraborty, et al. Life Sci. ;278:119524-119524. PMC8205988, F1
Pathway figure: Anti- or pro-tumorigenic function of adiponectin in colon cancer
